A KEGG ortholog group

## Pathways
  Meiosis - yeast (map04113)

## Functional classification
  KEGG Orthology (KO) > Brite Hierarchies > Protein families: signaling and cellular processes > Cytoskeleton proteins
  Cytoskeleton proteins > Eukaryotic cytoskeleton proteins > Septins > Septins > Group 4

The ortholog described above: sporulation-regulated protein 3
KEGG ortholog K12773
Symbol: SPR3

## Genes in model organisms
  Saccharomyces cerevisiae (budding yeast): SPR3

## Cross-references
  COG: COG5019

## References
  Hollingsworth NM. Deconstructing meiosis one kinase at a time: polo pushes past pachytene. Genes Dev 22:2596-600 (2008) doi:10.1101/gad.1727508
  McMurray MA and Thorner J. Septin stability and recycling during dynamic structural transitions in cell division and development. Curr Biol 18:1203-8 (2008) doi:10.1016/j.cub.2008.07.020
